S-adenosylmethioninamine biosynthesis in Escherichia coli (strain ATCC 8739 / DSM 1576 / NBRC 3972 / NCIMB 8545 / WDCM 00012 / Crooks)

Class: Amine and polyamine biosynthesis

Sub-pathway: S-adenosylmethioninamine from S-adenosyl-L-methionine
Step 1 of 1: S-adenosylmethionine decarboxylase proenzyme, gene speD (EcolC_3539), UniProt B1IQM0, EC 4.1.1.50
  S-adenosyl-L-methionine + H(+) = S-adenosyl 3-(methylsulfanyl)propylamine + CO2 [RHEA:15981]
  Cofactors: pyruvate
  Evidence for the pathway: by sequence model
